S-adenosyl-L-methionine:N,N-dimethylornithine-lipid N-methyltransferase
KEGG reaction R11800

Equation
S-Adenosyl-L-methionine + N,N-Dimethylornithine lipid <=> S-Adenosyl-L-homocysteine + N,N,N-Trimethylornithine lipid

Compounds
S-Adenosyl-L-methionine (C00019, C15H22N6O5S)
S-Adenosyl-L-homocysteine (C00021, C14H20N6O5S)
N,N-Dimethylornithine lipid (C21674, C11H18N2O5R2)
N,N,N-Trimethylornithine lipid (C21675, C12H20N2O5R2)

Substrate-product pairs
S-Adenosyl-L-methionine / S-Adenosyl-L-homocysteine (RC00003)
N,N-Dimethylornithine lipid / N,N,N-Trimethylornithine lipid (RC00496)

Enzymes
ornithine lipid N-methyltransferase (EC 2.1.1.344)

Orthologs
ornithine lipid N-methyltransferase (olsG, K22309)

Comment
the last step of three-step reaction (see R11797, R11798+R11799+R11800)

Cross-references
RHEA: 55039
